TRNA-queuosine biosynthesis in Sinorhizobium fredii (strain NBRC 101917 / NGR234)

Class: tRNA modification

Member: NADPH-dependent 7-cyano-7-deazaguanine reductase, gene queF (NGR_c23490), UniProt C3MFQ1, EC 1.7.1.13
  7-aminomethyl-7-carbaguanine + 2 NADP(+) = 7-cyano-7-carbaguanine + 2 NADPH + 3 H(+) [RHEA:13409]
  Location: Cytoplasm
  Function: Catalyzes the NADPH-dependent reduction of 7-cyano-7-deazaguanine (preQ0) to 7-aminomethyl-7-deazaguanine (preQ1).
  Evidence for the pathway: by sequence model
